Organism: Brassica napus
Source: iPTMnet
Note: the organism is that of the substrates

Substrates (phosphorylation sites) (1):
- BNAA02G32290D (uncharacterized LOC106404212): S188 (UniProt); PMID 12631331

Enzyme: PKA
